a medium-chain fatty acyl-[ACP] (cpd42314) in ModelSEED biochemistry

Formed in:
- ATP + Carboxylic acid + ACP <=> PPi + AMP + a medium-chain fatty acyl-[ACP] (rxn52963)
- ACP + 5'-Acylphosphoadenosine <=> AMP + H+ + a medium-chain fatty acyl-[ACP] (rxn55504)